Pathway figure: PGC-to-ProSG-to-SG transition
Paper: A single-cell view of spermatogonial stem cells. Kun Tan, et al. Curr Opin Cell Biol. ;67:71-78. PMC7736222, F2
Text mining of the figure suggests these Homo sapiens genes: PGC, UTF1, DNMT3L, PIWIL4, CDKN2A, DAZL, DAZ1, ELMO1, PALLD, CDK1, MKI67, ETV5, ETV4, CD82, LHX1, KIT, STRA8, GFRA1, ID4, NANOS3, RARG, POU5F1
Text mining of the figure suggests these Mus musculus genes: Pgc, sc, Utf1, Dnmt3l, Piwil4, Cdkn2a, Dazl, Elmo1, Palld, Cdk1, Mki67, Etv5, Etv4, Cd82, Lhx1, Kit, Stra8, Gfra1, Id4, Nanos3, Rarg, Pou5f1

Caption: Top. Multiplying (M)-ProSG (present in mice at the embryonic (E) days indicated) are mitotically active cells derived from primordial germ cells (PGCs). They become transition (T) 1-ProSG when they cease proliferation. When they re-initiate proliferation (at birth or very early postnatally [P]), they are known as T2-ProSG. In mice, re-initiation of proliferation occurs approximately co-incident with the migration of ProSG from the center of the seminiferous tubule to its periphery: the “SSC niche.”. A cell cluster recently defined by scRNA-seq that is developmentally intermediate between most T1- and T2-ProSG – intermediate (I)-ProSG – appears to commonly undergo this cell migration event []. T2-ProSG have two fates: (1) conversion into differentiating (Diff)-SG, which immediately proceed through the first round of spermatogenesis to allow rapid fertility, and (2) conversion into SSCs for long-term spermatogenesis. Bottom. The expression pattern of selected marker genes defined by recent scRNAseq studies (most of those shown have been validated by immunohistochemical or immunofluorescence analyses). Also shown are signaling pathways inferred to be active in a ProSG stage-specific manner, based on the expression pattern of signaling pathway genes.
